Organism: Homo sapiens
Source: DIANA-TarBase

Experimentally supported targets (33):
RP11-407N17.3, CFLAR, LMAN1, ZBTB41, KMT2C, CEP295, SEL1L, FUT8, TMEM97, MAPK1IP1L, TSC1, KPNA3, C5orf24, NT5DC1, ZNF326, EXOC1, ZNF100, CMPK1, CRIM1, TMX4, PLD3, CDV3, SLC4A4, KCNG3, CHD2,
NAXD, MCL1, UQCC1, COL5A1, SPRY1, SPPL2A, TSPYL2, TMEM41B

microRNA: hsa-miR-101-5p
